MNXR162000: Phospholipid: diacylglycerol acyltransferase (16:0/16:1(9Z)/16:1(9Z))

Reaction: 1,2-Diacyl-sn-glycerol(16:0/16:1(9Z)) + Phosphatidylcholine(18:1(9Z)/16:1(9Z)) = 1-18:1(9Z)-2-lysophosphatidylcholine + Triacylglycerol (16:0/16:1(9Z)/16:1(9Z))
Not balanced or not checked.
Compounds:
- 1,2-Diacyl-sn-glycerol(16:0/16:1(9Z)) (MNXM1091511; biggM:12dgr1601619Z)
- Phosphatidylcholine(18:1(9Z)/16:1(9Z)) (MNXM1093764; biggM:pc1819Z1619Z)
- 1-18:1(9Z)-2-lysophosphatidylcholine (MNXM1091652; biggM:1agpc181)
- Triacylglycerol (16:0/16:1(9Z)/16:1(9Z)) (MNXM1094177; biggM:tag1601619Z1619Z)

The same reaction in each source database:
- BiGG PLDAGAT_PALM_HDE_HDE_PC_5_c (Phospholipid: diacylglycerol acyltransferase (16:0/16:1(9Z)/16:1(9Z))): 1-18:1(9Z)-2-lysophosphatidylcholine + Triacylglycerol (16:0/16:1(9Z)/16:1(9Z)) = 1,2-Diacyl-sn-glycerol(16:0/16:1(9Z)) + Phosphatidylcholine(18:1(9Z)/16:1(9Z))
